Organism: Bradyrhizobium sp. BTAi1
Source: RegPrecise 3
Regulator type: Transcription factor
Size: 1 genes in 1 operons
Method: comparative genomics reconstruction; positions are relative to the first gene's start codon

Regulated operons:
- COG697. Site: AAGTGTATCAC-(8)-CCAGTACAGTT-(6)-GATTGTATTGC at -105 (score 12.8). Genes: COG697 (BBta_7474): Permease of the drug/metabolite transporter (DMT) superfamily, COG697(RhaT).

Regulon: SMb20039 regulon
Regulator family: GntR/MocR
Regulator locus tag: BBta_7475
Regulog: SMb20039 - Rhizobiales
